MNXR144391: indole-3-acetate beta-glucosyltransferase

Reaction: UDP + Cinnamoyl-beta-1-D-glucose = UDP-alpha-D-glucose + cinnamate
Not balanced or not checked.
Compounds:
- UDP (MNXM1102128; chebi:58223), C9H11N2O12P2, charge -3, SMILES O=C1C=CN([C@@H]2O[C@H](COP(=O)([O-])OP(=O)([O-])[O-])[C@@H](O)[C@H]2O)C(=O)N1
- Cinnamoyl-beta-1-D-glucose (MNXM167433; sabiorkM:28412)
- UDP-alpha-D-glucose (MNXM1364019; chebi:58885), C15H22N2O17P2, charge -2, SMILES O=C1C=CN([C@@H]2O[C@H](COP(=O)([O-])OP(=O)([O-])O[C@H]3O[C@H](CO)[C@@H](O)[C@H](O)[C@H]3O)[C@@H](O)[C@H]2O)C(=O)N1
- cinnamate (MNXM1371728; chebi:23248), C9H7O2, charge -1, SMILES O=C([O-])C=CC1=CC=CC=C1
EC numbers: 2.4.1.121 (indole-3-acetate beta-glucosyltransferase); 2.4.1.126 (hydroxycinnamate 4-beta-glucosyltransferase)

The same reaction in each source database:
- SABIO-RK 13133: UDPglucose + Cinnamic acid = UDP + Cinnamoyl-beta-1-D-glucose
